MNXR166706: glucosyl-3-phosphoglycerate synthase

Reaction: (2R)-2-O-(alpha-D-glucopyranosyl)-3-phospho-glycerate + H(+) + ADP = ADP-alpha-D-glucose + (2R)-3-phosphoglycerate
Mass and charge balanced.
Compounds:
- (2R)-2-O-(alpha-D-glucopyranosyl)-3-phospho-glycerate (MNXM1033; chebi:62600), C9H14O12P, charge -3, SMILES O=C([O-])[C@@H](COP(=O)([O-])[O-])O[C@H]1O[C@H](CO)[C@@H](O)[C@H](O)[C@H]1O
- H(+) (MNXM1; mnx:PROTON), H, charge 1, SMILES [H+]
- ADP (MNXM40333; chebi:456216), C10H12N5O10P2, charge -3, SMILES NC1=NC=NC2=C1N=CN2[C@@H]1O[C@H](COP(=O)([O-])OP(=O)([O-])[O-])[C@@H](O)[C@H]1O
- ADP-alpha-D-glucose (MNXM1105977; chebi:57498), C16H23N5O15P2, charge -2, SMILES NC1=NC=NC2=C1N=CN2[C@@H]1O[C@H](COP(=O)([O-])OP(=O)([O-])O[C@H]2O[C@H](CO)[C@@H](O)[C@H](O)[C@H]2O)[C@@H](O)[C@H]1O
- (2R)-3-phosphoglycerate (MNXM727604; chebi:58272), C3H4O7P, charge -3, SMILES O=C([O-])[C@H](O)COP(=O)([O-])[O-]
EC numbers: 2.4.1.266 (glucosyl-3-phosphoglycerate synthase)

The same reaction in each source database:
- MetaCyc RXN-21298: ADP-alpha-D-glucose + 3-phospho-D-glycerate => 2-O-(alpha-D-glucopyranosyl)-3-phospho-D-glycerate + ADP + H+
- Rhea 31311: ADP-alpha-D-glucose + (2R)-3-phosphoglycerate = (2R)-2-O-(alpha-D-glucopyranosyl)-3-phospho-glycerate + ADP + H(+)
